Organism: Saccharomyces cerevisiae S288C

Components:
SNX4 (Sorting nexin-4, UniProt P47057)
SNX41 (Sorting nexin-41, UniProt Q04053)

Evidence: physical interaction evidence used in manual assertion (ECO:0000353); intact:EBI-16297792

Complex: SNX4-SNX41 sorting nexin complex
Complex Portal accession: CPX-1378
Also called: SNX4-SNX42 complex

Facilitates membrane remodelling and the formation of tubules and vesicles for cargo transport . Required on a maturing endosome to sort and export distinct cargo proteins. The heterodimers oligomerize and coat the membrane, driving a transition in topology from a flat membrane to a form the tubular endosomal network thus generating transport vesicles for trafficking of retromer cargoes . SNX4-SNX41 mediates retrograde sorting of ATG27(P46989), an integral membrane protein implicated in selective autophagy.

Properties: SNX4 and SNX41 interact through the BAR (Bin/Amphiphysin/Rvs) domain to control autophagosome biogenesis. The BAR domain recognizes and interacts with regions of membrane curvature, lipid composition, and cargo density.

Gene Ontology: cytoplasmic side of endosome membrane (GO:0010009); intracellular protein transport (GO:0006886); retrograde transport, endosome to Golgi (GO:0042147); macroautophagy (GO:0016236)